AB peptides are derived from the processing of the BAPP (APP) through the amyloidogenic pathway
Alterations of the Endoplasmic Reticulum (ER) Calcium Signaling Molecular Components in Alzheimer’s Disease. Mounia Chami, et al. Cells. 2020 Dec;9(12):2577. PMC7760721, F2

Aβ peptides are derived from the processing of the βAPP (APP) through the amyloidogenic pathway. APP is first cleaved by β–secretase (β), generating APP C-terminal fragment β (CTF-β), which is then cleaved by γ–secretase complex (γ) to produce Aβ and APP intracellular domain (AICD). At the plasma membrane, Aβ form a cation channel and modulate several Ca2+ channels (VGCC, AMPAR, NMDAR and CALHM1). ER Ca2+ deregulation occurs through presenilin (PS)-associated Ca2+ leak and/or enhanced IP3R- and RyR-mediated Ca2+ release, dysfunctional Sarco-endoplasmic reticulum Ca2+ ATPase (SERCA) activity, enhanced expression of S1T driven by ER stress response and enhanced expression and dysfunctional IP3Rs and RyRs. SOCE is also deregulated in AD and implicates STIM, ORAI and TRPC. RyR2 macromolecular complex destabilization (PKA phosphorylation and calstabin2 (Cal2) dissociation) is linked to β2-adrenergic receptor activation. Pharmacological stabilization of ER Ca2+ content by S107, Dantrolene (Dant) blocking RyRs-mediated Ca2+ release/leak, Xestospongin C (XeC) blocking IP3R-mediated Ca2+ release and CD1163 (CD) activating SERCA provided beneficial effects in reversing several AD-related pathogenic paradigms in vitro and in vivo.

Possible Homo sapiens genes, matched automatically to the figure's text: CALHM1, AR, CA12, XBP1, ATF4
Possible Mus musculus genes, matched automatically to the figure's text: Calhm1, Ar, Ps, Xbp1, Atf4, Ryr2
